MNXR120659: reaction in the MetaNetX namespace

Reaction: (8Z,11Z,14Z,17Z)-eicosatetraenoyl-CoA (MNXM1104574) + 2 an oxidized b-type cytochrome (MNXM726594) + 2 H2O (WATER) = (11Z,14Z,17Z)-eicosatrienoyl-CoA (MNXM1363913) + 2 a reduced b-type cytochrome (MNXM726611) + O2 (MNXM735438)
Not balanced or not checked.
EC numbers: 1.14.19

The same reaction in each source database:
- MetaCyc RXN-17106: (11Z,14Z,17Z)-icosatrienoyl-CoA + dioxygen + 2 a ferrocytochrome b5 + 2 H+ => (8Z,11Z,14Z,17Z)-icosatetraenoyl-CoA + 2 H2O + 2 a ferricytochrome b5
